Candidate Homo sapiens genes, from OCR of the figure and alias matching: CRP, GALT, GALM, GALE, GAL

Caption: The E. coli galactose operon. (A) Schematic diagram of the E. coli galactose operon. Relative positions of the four genes are shown. The genes encode: galE, epimerase (GalE); galT, transferase (GalT); galK, kinase (GalK); and galM, mutarotase. The two promoters (P1 and P2) are modulated negatively by Gal repressor, and the cAMP–CRP complex abolishes transcription from P2 and is required for P1 transcription. (B) The pathway for galactose metabolism. Note that the GalE, GalT, and GalK enzymes are part of an amphibolic pathway that produces substrates for biosynthetic glycosylations (UDP-glucose and UDP-galactose). Moreover, the pathway generates galactose from UDP-galactose when cells are growing in other carbon sources. Subscripts: (e) extracellular; (i) intracellular.
Paper: Spot 42 RNA mediates discoordinate expression of the E. coli galactose operon. Thorleif Møller, et al. Genes Dev. 2002 Jul 1;16(13):1696-1706. PMC186370, F1
Pathway figure: Spot 42 RNA mediates discoordinate expression of the E. coli galactose operon
